Regulon: GZF3 regulon
Species: Candida parapsilosis CDC317
Database: YEASTRACT+
Systematic name: CPAR2_800210
Targets: 3 genes: 0 with DNA binding evidence, 3 with expression evidence, 0 with both
Sign: positive means that the factor raises the gene's expression

RT-PCR - wt vs TF mutant (indirect evidence; PMID 29564399). Strain CDC317. Condition: YPD 30.C. Genes negatively regulated (2):
CPAR2_402870, GAP2

RT-PCR - wt vs TF mutant (indirect evidence; PMID 29564399). Strain CLIB214. Condition: YPD 30.C. Genes negatively regulated (1):
GAT1
